Curated chemical-gene interactions, Comparative Toxicogenomics Database
Organism: Rattus norvegicus

The compound analog results in decreased expression of mRNA:
- Ins1 (PMID 22070604)

Compound: 5-(3-((3-(5-methoxybenzisoxazol-3-yl)benzimidazol-1-yl)methyl)phenyl)-5-methyloxazolidinedione (MeSH C570539)
